Kulyashov2020 - Genome-Scale Metabolic Model for Geobacillus icigianus (BioModels BIOMD0000001091): genome-scale metabolic model of Geobacillus icigianus
Publication: PMID 332635563, PMID 32635563
Here we present a genome-scale metabolic model iMK1321 for Geobacillus icigianus constructed using an auto-generating pipeline with consequent thorough manual curation. The model contains 1321 genes and includes 1676 reactions and 1589 metabolites, representing the most-complete and publicly available model of the genus Geobacillus.

The model has 1676 reactions, 1589 metabolites and 1320 genes. Metabolites by compartment: cytosol 1469, extracellular space 120.
The model assigns no subsystems; reactions are grouped by the KEGG pathway of their KEGG reaction, so a group may be only a fragment of its pathway.

Subsystems (reactions, genes):
- Reactions with no subsystem: 509, 529
- Transport reactions: 145, 179
- Exchange and demand reactions: 122, 0
- Purine metabolism: 62, 89
- Pyrimidine metabolism: 62, 71
- Arginine and proline metabolism: 43, 80
- Porphyrin and chlorophyll metabolism: 40, 51
- Cysteine and methionine metabolism: 35, 57
- Fatty acid biosynthesis: 34, 19
- Glyoxylate and dicarboxylate metabolism: 33, 72
- Amino sugar and nucleotide sugar metabolism: 31, 52
- Glycine, serine and threonine metabolism: 30, 56
- Valine, leucine and isoleucine degradation: 27, 55
- Pyruvate metabolism: 26, 56
- Glycolysis / Gluconeogenesis: 24, 56
- Fatty acid degradation: 23, 45
- Alanine, aspartate and glutamate metabolism: 23, 43
- Phenylalanine, tyrosine and tryptophan biosynthesis: 22, 33
- Carbon fixation pathways in prokaryotes: 22, 58
- Propanoate metabolism: 20, 48
- Fatty acid elongation: 18, 27
- Pantothenate and CoA biosynthesis: 18, 32
- Methane metabolism: 18, 33
- Histidine metabolism: 18, 44
- Nicotinate and nicotinamide metabolism: 18, 30
- One carbon pool by folate: 18, 23
- Valine, leucine and isoleucine biosynthesis: 18, 21
- Folate biosynthesis: 17, 28
- Citrate cycle (TCA cycle): 17, 28
- Terpenoid backbone biosynthesis: 17, 28
- Carbon fixation in photosynthetic organisms: 16, 26
- Pentose phosphate pathway: 16, 26
- Butanoate metabolism: 15, 67
- Lysine biosynthesis: 15, 19
- Ubiquinone and other terpenoid-quinone biosynthesis: 15, 16
- Peptidoglycan biosynthesis: 14, 18
- Tryptophan metabolism: 14, 40
- Galactose metabolism: 13, 23
- Glutathione metabolism: 12, 30
- Tyrosine metabolism: 12, 26
- beta-Alanine metabolism: 11, 42
- Starch and sucrose metabolism: 10, 21
- Pentose and glucuronate interconversions: 10, 20
- Riboflavin metabolism: 10, 12
- Glycerophospholipid metabolism: 10, 13
- Vitamin B6 metabolism: 10, 10
- Aminobenzoate degradation: 10, 31
- Sulfur metabolism: 9, 21
- Thiamine metabolism: 9, 13
- Fructose and mannose metabolism: 9, 15
- Lysine degradation: 8, 45
- Inositol phosphate metabolism: 8, 8
- Phenylalanine metabolism: 8, 12
- Naphthalene degradation: 8, 11
- Benzoate degradation: 7, 32
- Primary bile acid biosynthesis: 7, 15
- D-Glutamine and D-glutamate metabolism: 7, 12
- Taurine and hypotaurine metabolism: 6, 14
- Anthocyanin biosynthesis: 6, 1
- Atrazine degradation: 6, 18
- Retinol metabolism: 6, 10
- Nitrogen metabolism: 6, 10
- Tropane, piperidine and pyridine alkaloid biosynthesis: 5, 12
- Styrene degradation: 5, 5
- Phenylpropanoid biosynthesis: 5, 4
- Biotin metabolism: 5, 6
- Glycerolipid metabolism: 4, 21
- Cyanoamino acid metabolism: 4, 6
- Geraniol degradation: 4, 6
- Streptomycin biosynthesis: 4, 7
- Drug metabolism - cytochrome P450: 4, 9
- Biosynthesis of siderophore group nonribosomal peptides: 3, 4
- Limonene and pinene degradation: 3, 3
- Ascorbate and aldarate metabolism: 3, 5
- alpha-Linolenic acid metabolism: 3, 4
- Dioxin degradation: 3, 4
- Xylene degradation: 3, 2
- Synthesis and degradation of ketone bodies: 3, 13
- Steroid biosynthesis: 3, 5
- Glucosinolate biosynthesis: 3, 2
- D-Alanine metabolism: 3, 4
- Drug metabolism - other enzymes: 3, 6
- Polycyclic aromatic hydrocarbon degradation: 3, 3
- Chloroalkane and chloroalkene degradation: 3, 10
- Zeatin biosynthesis: 3, 3
- Phosphonate and phosphinate metabolism: 2, 3
- Novobiocin biosynthesis: 2, 6
- Butirosin and neomycin biosynthesis: 2, 7
- Aminoacyl-tRNA biosynthesis: 2, 4
- C5-Branched dibasic acid metabolism: 2, 16
- Arachidonic acid metabolism: 2, 1
- Ether lipid metabolism: 2, 2
- Isoquinoline alkaloid biosynthesis: 2, 5
- Polyketide sugar unit biosynthesis: 2, 2
- Caprolactam degradation: 2, 6
- Carotenoid biosynthesis: 2, 1
- Sesquiterpenoid and triterpenoid biosynthesis: 2, 5
- Flavone and flavonol biosynthesis: 1, 1
- Ethylbenzene degradation: 1, 1
- Benzoxazinoid biosynthesis: 1, 3
- Biosynthesis of type II polyketide products: 1, 4
- Sphingolipid metabolism: 1, 1
- Clavulanic acid biosynthesis: 1, 4
- Indole alkaloid biosynthesis: 1, 2
- DDT degradation: 1, 1
- Selenocompound metabolism: 1, 2
- Biosynthesis of unsaturated fatty acids: 1, 1
- Penicillin and cephalosporin biosynthesis: 1, 3
- Lipopolysaccharide biosynthesis: 1, 2
- Toluene degradation: 1, 4
- Tetracycline biosynthesis: 1, 1
- Aflatoxin biosynthesis: 1, 1
- Metabolism of xenobiotics by cytochrome P450: 1, 8
- Glycosphingolipid biosynthesis - ganglio series: 1, 1
- Monoterpenoid biosynthesis: 1, 2

Biomass reaction GramPositiveBiomass auto biomass: 0.00793966 10-Formyltetrahydrofolate + 0.00793966 2-Demethylmenaquinone 8 + 0.00793966 5-Methyltetrahydrofolate + 0.00793966 ACP + 0.00793966 Calomide + 0.267561 L-Alanine + 0.00793966 S-Adenosyl-L-methionine + 0.193398 L-Arginine + 0.148326 L-Asparagine + 0.148326 L-Aspartate + 41.2914 ATP + 0.00793966 Ca2+ + 0.00793966 Cl- + 0.00793966 CoA + 0.00793966 Co2+ + 0.00180606 Peptidoglycan polymer (n subunits) + 0.00180606 glycerol teichoic acid (n=45), linked, unsubstituted + 0.00180606 glycerol teichoic acid (n=45), linked, D-ala substituted + 0.00180606 glycerol teichoic acid (n=45), linked, glucose substituted + 0.00858713 Diisoheptadecanoylphosphatidylethanolamine + 0.00858713 Dianteisoheptadecanoylphosphatidylethanolamine + 0.00858713 Diisoheptadecanoylphosphatidylglycerol + 0.00858713 Dianteisoheptadecanoylphosphatidylglycerol + 0.00180606 Stearoyllipoteichoic acid (n=24), linked, unsubstituted + 0.00180606 Isoheptadecanoyllipoteichoic acid (n=24), linked, unsubstituted + 0.00180606 Anteisoheptadecanoyllipoteichoic acid (n=24), linked, unsubstituted + 0.00180606 Stearoyllipoteichoic acid (n=24), linked, glucose substituted + 0.00180606 Isoheptadecanoyllipoteichoic acid (n=24), linked, glucose substituted + 0.00180606 Anteisoheptadecanoyllipoteichoic acid (n=24), linked, glucose substituted + 0.00180606 Stearoyllipoteichoic acid (n=24), linked, N-acetyl-D-glucosamine + 0.00180606 Isoheptadecanoyllipoteichoic acid (n=24), linked, N-acetyl-D-glucosamine + 0.00180606 Anteisoheptadecanoyllipoteichoic acid (n=24), linked, N-acetyl-D-glucosamine + 0.00180606 Stearoyllipoteichoic acid (n=24), linked, D-alanine substituted + 0.00180606 Isoheptadecanoyllipoteichoic acid (n=24), linked, D-alanine substituted + 0.00180606 Anteisoheptadecanoyllipoteichoic acid (n=24), linked, D-alanine substituted + 0.00858713 Stearoylcardiolipin (B. subtilis) + 0.00858713 Isoheptadecanoylcardiolipin (B. subtilis) + 0.00858713 Anteisoheptadecanoylcardiolipin (B. subtilis) + Protein biosynthesis + DNA replication + RNA transcription + 0.0261242 CTP + 0.00793966 Cu2+ + 0.056954 L-Cysteine + 0.012899 dATP + 0.0139739 dCTP + 0.0139739 dGTP + 0.012899 TTP + 0.00793966 FAD + 0.00793966 Fe2+ + 0.00793966 fe3 + 0.261005 L-Glutamine + 0.261005 L-Glutamate + 0.409331 Glycine + 0.00793966 GSH + 0.0424026 GTP + 41.257 H+ + 0.0819482 L-Histidine + 0.270429 L-Isoleucine + 0.00793966 K+ + 0.34746 L-Leucine + 0.323695 L-Lysine + 0.113498 L-Methionine + 0.00793966 Mg + 0.00793966 Mn2+ + 0.00793966 Menaquinone 8 + 0.00793966 NAD + 0.00793966 NADP + 0.00858713 phosphatidylethanolamine dioctadecanoyl + 0.00858713 Phosphatidylglycerol dioctadecanoyl + 0.176189 L-Phenylalanine + 0.00793966 Heme + 0.161028 L-Proline + 0.00793966 Putrescine + 0.00793966 Pyridoxal phosphate + 0.00793966 Ubiquinone-8 + 0.00793966 Riboflavin + 0.216753 L-Serine + 0.00793966 Siroheme + 0.00793966 Sulfate + 0.00793966 Spermidine + 0.00180606 tcam + 0.00793966 Tetrahydrofolate + 0.00793966 TPP + 0.186842 L-Threonine + 0.0544956 L-Tryptophan + 0.11104 L-Tyrosine + 0.00180606 Bactoprenyl diphosphate + 0.0282247 UTP + 0.307716 L-Valine + 0.00793966 Zn2+ => 41.257 ADP + 0.00793966 apo-ACP + 0.00793966 Cobinamide + Biomass + 0.00722423 Peptidoglycan polymer (n-1 subunits) + 0.00793966 Dimethylbenzimidazole + 45.354 H2O + 41.2491 Phosphate + 0.184892 PPi